Regulator: MBF1
Species: Saccharomyces cerevisiae S288C
Database: Saccharomyces Genome Database
Regulator gene: YOR298C-A, multiprotein-bridging factor 1

Targets (14):
- YRO2 (YBR054W), Yro2p: microarray RNA expression level
- GLK1 (YCL040W), glucokinase: microarray RNA expression level
- HSP30 (YCR021C), Hsp30p: microarray RNA expression level
- YDR034C-A, uncharacterized protein: microarray RNA expression level
- GSY1 (YFR015C), glycogen (starch) synthase GSY1: microarray RNA expression level
- TPO2 (YGR138C), spermine transporter: microarray RNA expression level
- YLR162W, uncharacterized protein: microarray RNA expression level
- YLR297W, uncharacterized protein: microarray RNA expression level
- TSL1 (YML100W), trehalose 6-phosphate synthase/phosphatase complex subunit: microarray RNA expression level
- YGP1 (YNL160W), Ygp1p: microarray RNA expression level
- HPF1 (YOL155C), mannoprotein: microarray RNA expression level
- TPO4 (YOR273C), Tpo4p: microarray RNA expression level
- CIP1 (YPL014W), Cip1p: microarray RNA expression level
- YPR158C-D, gag-pol fusion protein: microarray RNA expression level
